Acetylpyruvate (cpd01443) in ModelSEED biochemistry

formula C5H5O4, charge -1, mass 129.0; SMILES CC(=O)CC(=O)C(=O)[O-]; InChIKey UNRQTHVKJQUDDF-UHFFFAOYSA-M

Synonyms: 2,4-Dioxopentanoate; 2,4-dioxopentanoate; Acetylpyruvic acid; acetopyruvate; acetylpyruvic acid

KEGG C02132; MetaCyc CPD-612; ChEBI 15360

Formed in:
- H2O + 2,4,6-trioxoheptanoate => Acetate + H+ + Acetylpyruvate (rxn20707)
- H2O + 2,4,6-trioxohexanoate => Formate + H+ + Acetylpyruvate (rxn45009, EC 3.7.1.M3)
Consumed in:
- H2O + Acetylpyruvate => Pyruvate + Acetate + H+ (rxn00233, EC 3.7.1.6)